URB1-AS1 (Homo sapiens): relations recorded in Comparative Toxicogenomics Database

URB1-AS1 is affected by Lactic Acid [PMID 30851411]; N,N-diethyl-m-toluamide [PMID 28991164]; cisplatin [PMID 27392435]; cyclosporin A [PMID 20106945]; dicrotophos [PMID 28302478]; fipronil [PMID 28991164]; lead(0) [PMID 19921347]; methotrexate [PMID 24449571]; valproic acid [PMID 29154799].